MNXR199515: reaction in the MetaNetX namespace

Reaction: 4-O-demethylbarbatate + a reduced flavin + O2 = proatranorin II + an oxidized flavin + H2O
Not balanced or not checked.
EC numbers: 1.14.14

The same reaction in each source database:
- MetaCyc RXN-22763: 4-O-demethylbarbatate + dioxygen + a reduced [NADPH-hemoprotein reductase] => proatranorin II + H2O + an oxidized [NADPH-hemoprotein reductase]
